SynGO synapse annotation of Atp6v1e1
GO-CAM causal activity model. Organism: Mus musculus.
Rationale: This annotation is part of a systematic annotation of all synaptic vesicle V-ATPases. Rationale: The luminal V-ATPase is known to be present in the membrane of synaptic vesicles where it drives the import of neurotransmitter molecules via a range of antiporter protein complexes (PMID:28383767). The mammalian V-ATPases consists of a peripheral V1 domain and an integral V0 domain that together play a role in synaptic vesicle proton loading (PMID: 16524922, 32165585). The V1 domain is known to be involved in ATP hydrolysis while the V0 domain is known to be involved in proton translocation across the synaptic vesicle membrane. The annotated paper explores the role of V-ATPase in synaptic vesicle proton loading with regards to synaptic vesicle endo/exocytosis. Figure 1B: V-ATPase tagged subunits expressed in hippocampal neurons shows a punctate fluorescent pattern and colocalises with presynaptic marker Synaptobrevin2-pHluorin (Syb2-pHl) indicating a localisation in presynaptic boutons. Figure 4A and S4: Fluorescence recovery curves of GFP-V1B2 show a decrease in ampltidue in silence conditions (0 mM Ca2+, 1 mM TTX) compared to a depolarised condition (45 mM K+). Similar profiles were observed for subunits GFP-V1A and GFP-V1H. Upon lumenal pH neutralisation (NH4Cl) and alkalinization (FCCP) conditions, fluorescence recovery of GFP-V1B2 is almost completely abolished indicating a crucial role of intravesicular pH as a regulator of V-ATPase assembly at presynaptic boutons. Figure 5A-C: A significant decrease in cumulative exocytosis amplitude is observed in the presence of SaliPhe (70% for V0c-pHl and 65% for Syb2-pHl) indicating that pharmocologically locking the assembly of V-ATPase leads to a decline in release. Figure 7E: Schematic depicts the role of V-ATPase assembly/disassembly in NT uptake coupled to the SV exo/endocytosis cycle.". Experimental description: Dissociated hippocampal cultures from postnatal day 0

Annotated activities:
1. activity of Atp6v1e1 [PMID 28793259]
   part of: synaptic vesicle lumen acidification (occurs in hippocampal formation) [PMID 28793259]

Gene products: Atp6v1e1